OptFlux repository model iCY1106: Lipid Metabolism:Fatty acid metabolism(mufa)
Organism: an organism that the file does not name
4 reactions and 11 genes.

1. c161 Oxidation (MAL1157), EC 1.3.3.6, 4.2.1.17, 1.1.1.35, 2.3.1.16
   6 CoA + 7 nad+ + 7 H2O + 6 FAD + hexadecenoyl-CoA -> 8 acetyl coenzyme a + 7 NADP+ + 7 H+ + 6 FADH2  (mitochondrion)
   Genes: (MA-067-75 and MA-173-111 and MA-326-201) or (MA-067-75 and MA-173-111 and MA-101-233) or (MA-067-75 and MA-173-111 and MA-189-293) or (MA-067-75 and MA-139-12 and MA-326-201) or (MA-067-75 and MA-139-12 and MA-101-233) or (MA-067-75 and MA-139-12 and MA-189-293) or (MA-101-86 and MA-139-12 and MA-326-201) or (MA-101-86 and MA-139-12 and MA-101-233) or (MA-101-86 and MA-139-12 and MA-189-293) or (MA-112-17 and MA-139-12 and MA-326-201) or (MA-112-17 and MA-139-12 and MA-101-233) or (MA-112-17 and MA-139-12 and MA-189-293) or (MA-112-171 and MA-139-12 and MA-326-201) or (MA-112-171 and MA-139-12 and MA-101-233) or (MA-112-171 and MA-139-12 and MA-189-293) or (MA-120-1 and MA-139-12 and MA-326-201) or (MA-120-1 and MA-139-12 and MA-101-233) or (MA-120-1 and MA-139-12 and MA-189-293) or (MA-153-685 and MA-139-12 and MA-326-201) or (MA-153-685 and MA-139-12 and MA-101-233) or (MA-153-685 and MA-139-12 and MA-189-293)

2. c201 Oxidation (MAL1158), EC 1.3.3.6, 4.2.1.17, 1.1.1.35, 2.3.1.16
   8 CoA + 9 nad+ + 9 H2O + 8 FAD + Icosenoyl-CoA -> 10 acetyl coenzyme a + 9 NADP+ + 9 H+ + 8 FADH2  (mitochondrion)
   Genes: (MA-067-75 and MA-173-111 and MA-326-201) or (MA-067-75 and MA-173-111 and MA-101-233) or (MA-067-75 and MA-173-111 and MA-189-293) or (MA-067-75 and MA-139-12 and MA-326-201) or (MA-067-75 and MA-139-12 and MA-101-233) or (MA-067-75 and MA-139-12 and MA-189-293) or (MA-101-86 and MA-139-12 and MA-326-201) or (MA-101-86 and MA-139-12 and MA-101-233) or (MA-101-86 and MA-139-12 and MA-189-293) or (MA-112-17 and MA-139-12 and MA-326-201) or (MA-112-17 and MA-139-12 and MA-101-233) or (MA-112-17 and MA-139-12 and MA-189-293) or (MA-112-171 and MA-139-12 and MA-326-201) or (MA-112-171 and MA-139-12 and MA-101-233) or (MA-112-171 and MA-139-12 and MA-189-293) or (MA-120-1 and MA-139-12 and MA-326-201) or (MA-120-1 and MA-139-12 and MA-101-233) or (MA-120-1 and MA-139-12 and MA-189-293) or (MA-153-685 and MA-139-12 and MA-326-201) or (MA-153-685 and MA-139-12 and MA-101-233) or (MA-153-685 and MA-139-12 and MA-189-293)

3. c182 Oxidation (MAL1159), EC 1.3.3.6, 4.2.1.17, 1.1.1.35, 2.3.1.16
   8 CoA + 8 nad+ + 9 H2O + 6 FAD + linoleoyl-CoA -> 10 acetyl coenzyme a + 8 NADP+ + 9 H+ + 6 FADH2  (mitochondrion)
   Genes: (MA-067-75 and MA-173-111 and MA-326-201) or (MA-067-75 and MA-173-111 and MA-101-233) or (MA-067-75 and MA-173-111 and MA-189-293) or (MA-067-75 and MA-139-12 and MA-326-201) or (MA-067-75 and MA-139-12 and MA-101-233) or (MA-067-75 and MA-139-12 and MA-189-293) or (MA-101-86 and MA-139-12 and MA-326-201) or (MA-101-86 and MA-139-12 and MA-101-233) or (MA-101-86 and MA-139-12 and MA-189-293) or (MA-112-17 and MA-139-12 and MA-326-201) or (MA-112-17 and MA-139-12 and MA-101-233) or (MA-112-17 and MA-139-12 and MA-189-293) or (MA-112-171 and MA-139-12 and MA-326-201) or (MA-112-171 and MA-139-12 and MA-101-233) or (MA-112-171 and MA-139-12 and MA-189-293) or (MA-120-1 and MA-139-12 and MA-326-201) or (MA-120-1 and MA-139-12 and MA-101-233) or (MA-120-1 and MA-139-12 and MA-189-293) or (MA-153-685 and MA-139-12 and MA-326-201) or (MA-153-685 and MA-139-12 and MA-101-233) or (MA-153-685 and MA-139-12 and MA-189-293)

4. c181 Oxidation (MAL1160), EC 1.3.3.6, 4.2.1.17, 1.1.1.35, 2.3.1.16
   7 CoA + 8 nad+ + 8 H2O + 7 FAD + octadecenoyl-coa -> 9 acetyl coenzyme a + 8 NADP+ + 9 H+ + 7 FADH2  (mitochondrion)
   Genes: (MA-067-75 and MA-173-111 and MA-326-201) or (MA-067-75 and MA-173-111 and MA-101-233) or (MA-067-75 and MA-173-111 and MA-189-293) or (MA-067-75 and MA-139-12 and MA-326-201) or (MA-067-75 and MA-139-12 and MA-101-233) or (MA-067-75 and MA-139-12 and MA-189-293) or (MA-101-86 and MA-139-12 and MA-326-201) or (MA-101-86 and MA-139-12 and MA-101-233) or (MA-101-86 and MA-139-12 and MA-189-293) or (MA-112-17 and MA-139-12 and MA-326-201) or (MA-112-17 and MA-139-12 and MA-101-233) or (MA-112-17 and MA-139-12 and MA-189-293) or (MA-112-171 and MA-139-12 and MA-326-201) or (MA-112-171 and MA-139-12 and MA-101-233) or (MA-112-171 and MA-139-12 and MA-189-293) or (MA-120-1 and MA-139-12 and MA-326-201) or (MA-120-1 and MA-139-12 and MA-101-233) or (MA-120-1 and MA-139-12 and MA-189-293) or (MA-153-685 and MA-139-12 and MA-326-201) or (MA-153-685 and MA-139-12 and MA-101-233) or (MA-153-685 and MA-139-12 and MA-189-293)

Genes: MA-067-75, MA-173-111, MA-326-201, MA-101-233, MA-189-293, MA-139-12, MA-101-86, MA-112-17, MA-112-171, MA-120-1, MA-153-685